Equation: 1-(4-methoxyphenyl)-N-methyl-N-[(3-methyloxetan-3-yl)methyl]methanamine + H2O = 2-{[(4-methoxybenzyl)(methyl)amino]methyl}-2-methylpropane-1,3-diol
Left side:
- 1-(4-methoxyphenyl)-N-methyl-N-[(3-methyloxetan-3-yl)methyl]methanamine [1-(4-methoxyphenyl)-N-methyl-N-[(3-methyloxetan-3-yl)methyl]methanamine(1+)]: CHEBI:139161; formula C14H22NO2, charge 1; SMILES COc1ccc(C[NH+](C)CC2(C)COC2)cc1
- H2O [water]: CHEBI:15377; formula H2O, charge 0; SMILES O
Right side:
- 2-{[(4-methoxybenzyl)(methyl)amino]methyl}-2-methylpropane-1,3-diol [2-{[(4-methoxybenzyl)(methyl)amino]methyl}-2-methylpropane-1,3-diol(1+)]: CHEBI:139164; formula C14H24NO3, charge 1; SMILES COc1ccc(C[NH+](C)CC(C)(CO)CO)cc1
Reaction SMILES (left to right): COC1=CC=C(C[NH+](C)CC2(C)COC2)C=C1.[H]O[H]>>COC1=CC=C(C[NH+](C)CC(C)(CO)CO)C=C1
Status: approved, chemically balanced.

Enzymes curated in Swiss-Prot (9 proteins, 8 organisms):
- Bombyx mori (Silk moth): JHEH (Q6U6J0; experimental; PMID:15681225)
- Ctenocephalides felis (Cat flea): EH2 (Q8MZR5; by similarity); EH1 (Q8MZR6; experimental; PMID:12125060)
- Rattus norvegicus (Rat): Ephx1 (P07687; experimental; PMID:9854022)
- Homo sapiens (Human): EPHX1 (P07099; by similarity)
- Manduca sexta (Tobacco hawkmoth) (Tobacco hornworm): (Q25489; by similarity)
- Mus musculus (Mouse): Ephx1 (Q9D379; by similarity)
- Oryctolagus cuniculus (Rabbit): EPHX1 (P04068; by similarity)
- Sus scrofa (Pig): EPHX1 (P79381; by similarity)

Literature: PMID:28600384, PMID:9854022, PMID:12125060

Enzyme classification: EC 3.3.2.9, microsomal epoxide hydrolase
Cross-references: MetaCyc RXN-19352; KEGG R11930
Rhea entry RHEA:55764.
